DNA IR-double strand breaks and cellular response via ATM (part 3 of 3)
Homo sapiens pathway, WikiPathways WP3959
Classified as: disease of cellular proliferation; altered double-strand DNA repair pathway; altered programmed cell death pathway; pathway pertinent to DNA replication and repair, cell cycle, maintenance of genomic integrity, RNA and protein biosynthesis

- Liang Y et al. (2016) Monte Carlo simulation of ionizing radiation induced DNA strand breaks utilizing coarse grained high-order chromatin structures. Phys Med Biol. PMID 26675481
- Ruiz de Almodóvar JM et al. (1994) Dose-rate effect for DNA damage induced by ionizing radiation in human tumor cells. Radiat Res. PMID 8146338
- Thompson LH (2012) Recognition, signaling, and repair of DNA double-strand breaks produced by ionizing radiation in mammalian cells: the molecular choreography. Mutat Res. PMID 22743550
- Smits VA et al. (2010) Mechanisms of ATR-mediated checkpoint signalling. Front Biosci (Landmark Ed). PMID 20515729
- Noll A et al. (2006) The mitotic phosphatase cdc25C at the Golgi apparatus. Biochem Biophys Res Commun. PMID 17097061
- Itahana K et al. (2003) Tumor suppressor ARF degrades B23, a nucleolar protein involved in ribosome biogenesis and cell proliferation. Mol Cell. PMID 14636574
- De Laurenzi V et al. (1998) Two new p73 splice variants, gamma and delta, with different transcriptional activity. J Exp Med. PMID 9802988
- Lee MS et al. (2005) Structure of the BRCT repeat domain of MDC1 and its specificity for the free COOH-terminal end of the gamma-H2AX histone tail. J Biol Chem. PMID 16049003
- Roots R et al. (1989) The influence of radiation quality on the formation of DNA breaks. Adv Space Res. PMID 11537315
- Guo C et al. (2011) The tumor suppressor RASSF1A prevents dephosphorylation of the mammalian STE20-like kinases MST1 and MST2. J Biol Chem. PMID 21199877
- Affar EB et al. (2001) Caspase-3-mediated processing of poly(ADP-ribose) glycohydrolase during apoptosis. J Biol Chem. PMID 11053413
- Nakanishi K et al. (2005) Human Fanconi anemia monoubiquitination pathway promotes homologous DNA repair. Proc Natl Acad Sci U S A. PMID 15650050
- Kurumizaka H et al. (1999) Human Rad51 amino acid residues required for Rad52 binding. J Mol Biol. PMID 10448035
- Guo Y et al. (2001) Evidence for a mechanism of repression of heat shock factor 1 transcriptional activity by a multichaperone complex. J Biol Chem. PMID 11583998
- Garcia-Cruz R et al. (2010) Dynamics of cohesin proteins REC8, STAG3, SMC1 beta and SMC3 are consistent with a role in sister chromatid cohesion during meiosis in human oocytes. Hum Reprod. PMID 20634189
- Sherr CJ (2006) Divorcing ARF and p53: an unsettled case. Nat Rev Cancer. PMID 16915296
- Vilenchik MM et al. (2003) Endogenous DNA double-strand breaks: production, fidelity of repair, and induction of cancer. Proc Natl Acad Sci U S A. PMID 14566050
- Li Y et al. (2009) HSSB1 and hSSB2 form similar multiprotein complexes that participate in DNA damage response. J Biol Chem. PMID 19605351
- Caestecker KW et al. (2013) The role of BRCA1 in DNA double-strand repair: past and present. Exp Cell Res. PMID 23200932
- Qiu J et al. (1999) Human exonuclease 1 functionally complements its yeast homologues in DNA recombination, RNA primer removal, and mutation avoidance. J Biol Chem. PMID 10364235
- Zhao LY et al. (2004) Negative regulation of p53 functions by Daxx and the involvement of MDM2. J Biol Chem. PMID 15364927
- Hao Y et al. (2008) Tumor suppressor LATS1 is a negative regulator of oncogene YAP. J Biol Chem. PMID 18158288
- Poinsignon C et al. (2004) Phosphorylation of Artemis following irradiation-induced DNA damage. Eur J Immunol. PMID 15468306
- Vignard J et al. . PMID 23849169
- Hinz M et al. (2010) A cytoplasmic ATM-TRAF6-cIAP1 module links nuclear DNA damage signaling to ubiquitin-mediated NF-κB activation. Mol Cell. PMID 20932475
- Trimborn M et al. (2004) Mutations in microcephalin cause aberrant regulation of chromosome condensation. Am J Hum Genet. PMID 15199523
- Deng L et al. (2000) Activation of the IkappaB kinase complex by TRAF6 requires a dimeric ubiquitin-conjugating enzyme complex and a unique polyubiquitin chain. Cell. PMID 11057907
- Kelman Z (1997) PCNA: structure, functions and interactions. Oncogene. PMID 9038370
- Price A (1993) The repair of ionising radiation-induced damage to DNA. Semin Cancer Biol. PMID 8513149
- Dantzer F et al. (1998) Functional association of poly(ADP-ribose) polymerase with DNA polymerase alpha-primase complex: a link between DNA strand break detection and DNA replication. Nucleic Acids Res. PMID 9518481
- Doyon Y et al. (2004) The highly conserved and multifunctional NuA4 HAT complex. Curr Opin Genet Dev. PMID 15196461
- Khosravi R et al. (1999) Rapid ATM-dependent phosphorylation of MDM2 precedes p53 accumulation in response to DNA damage. Proc Natl Acad Sci USA. PMID 10611322
- Cao Z et al. (1996) TRAF6 is a signal transducer for interleukin-1. Nature. PMID 8837778
- Yoshikawa H et al. (1999) Mutational analysis of p73 and p53 in human cancer cell lines. Oncogene. PMID 10362363
- de Jager M et al. (2002) DNA end-binding specificity of human Rad50/Mre11 is influenced by ATP. Nucleic Acids Res. PMID 12384589
- Garcia-Higuera I et al. (2001) Interaction of the Fanconi anemia proteins and BRCA1 in a common pathway. Mol Cell. PMID 11239454
- Zhang X et al. (2004) Artemis is a phosphorylation target of ATM and ATR and is involved in the G2/M DNA damage checkpoint response. Mol Cell Biol. PMID 15456891
- Cotta-Ramusino C et al. (2011) A DNA damage response screen identifies RHINO, a 9-1-1 and TopBP1 interacting protein required for ATR signaling. Science. PMID 21659603
- Wang, JY (2000) Regulation of cell death by the Abl tyrosine kinase. Oncogene. PMID 11114745
- Xu L et al. (2004) Human Rif1 protein binds aberrant telomeres and aligns along anaphase midzone microtubules. J Cell Biol. PMID 15583028
- Levy D et al. (2008) Yap1 phosphorylation by c-Abl is a critical step in selective activation of proapoptotic genes in response to DNA damage. Mol Cell. PMID 18280240
- Tomlinson V et al. (2010) JNK phosphorylates Yes-associated protein (YAP) to regulate apoptosis. Cell Death Dis. PMID 21364637
- Lin, WC et al. (2001) Selective induction of E2F1 in response to DNA damage, mediated by ATM-dependent phosphorylation. Genes Dev. PMID 11459832
- Taniguchi T et al. (2002) S-phase-specific interaction of the Fanconi anemia protein, FANCD2, with BRCA1 and RAD51. Blood. PMID 12239151
- Deffenbaugh AM et al. (2002) Characterization of common BRCA1 and BRCA2 variants. Genet Test. PMID 12215251
- Karlsson KH et al. (2007) Extensive ssDNA end formation at DNA double-strand breaks in non-homologous end-joining deficient cells during the S phase. BMC Mol Biol. PMID 17963495
- Cartron PF et al. (2004) The first alpha helix of Bax plays a necessary role in its ligand-induced activation by the BH3-only proteins Bid and PUMA. Mol Cell. PMID 15574335
- Fang S et al. (2000) Mdm2 is a RING finger-dependent ubiquitin protein ligase for itself and p53. J Biol Chem. PMID 10722742
- Platzer M et al. (1997) Ataxia-telangiectasia locus: sequence analysis of 184 kb of human genomic DNA containing the entire ATM gene. Genome Res. PMID 9199932
- Singh N et al. (2012) Molecular basis for the association of microcephalin (MCPH1) protein with the cell division cycle protein 27 (Cdc27) subunit of the anaphase-promoting complex. JBC. PMID 22139841
- Hadian K et al. (2011) Signals from the nucleus: activation of NF-kappaB by cytosolic ATM in the DNA damage response. Sci Signal. PMID 21245467
- Ou YH et al. (2005) p53 C-terminal phosphorylation by CHK1 and CHK2 participates in the regulation of DNA-damage-induced C-terminal acetylation. Mol Biol Cell. PMID 15659650
- Blattner C et al. (Mol Cell Biol) Hypophosphorylation of Mdm2 augments p53 stability. 2002. PMID 12167711
- Iida S et al. (2004) Tumor suppressor WARTS ensures genomic integrity by regulating both mitotic progression and G1 tetraploidy checkpoint function. Oncogene. PMID 15122335
- Thacker J et al. (1990) DNA-break repair, radioresistance of DNA synthesis, and camptothecin sensitivity in the radiation-sensitive irs mutants: comparisons to ataxia-telangiectasia cells. Mutat Res. PMID 2308592
- Zhao B et al. (2007) Inactivation of YAP oncoprotein by the Hippo pathway is involved in cell contact inhibition and tissue growth control. Genes Dev. PMID 17974916
- de Jager M et al. (2001) Human Rad50/Mre11 is a flexible complex that can tether DNA ends. Mol Cell. PMID 11741547
- Ye H et al. (2002) Distinct molecular mechanism for initiating TRAF6 signalling. Nature. PMID 12140561
- Kolas NK et al. (2007) Orchestration of the DNA-damage response by the RNF8 ubiquitin ligase. Science. PMID 18006705
- Xu M et al. (1994) Cyclin A/CDK2 binds directly to E2F-1 and inhibits the DNA-binding activity of E2F-1/DP-1 by phosphorylation. Mol Cel Biol. PMID 7969176
- Musio A et al. (2005) SMC1 involvement in fragile site expression. Hum Mol Genet. PMID 15640246
- Haince JF et al. (2007) Ataxia telangiectasia mutated (ATM) signaling network is modulated by a novel poly(ADP-ribose)-dependent pathway in the early response to DNA-damaging agents. J Biol Chem. PMID 17428792
- Krum SA et al. (2010) BRCA1 Forms a Functional Complex with γ-H2AX as a Late Response to Genotoxic Stress. J Nucleic Acids. PMID 20936109
- Branzei D et al. (2008) Regulation of DNA repair throughout the cell cycle. Nat Rev Mol Cell Biol. PMID 18285803
- Riches LC et al. (2008) Early events in the mammalian response to DNA double-strand breaks. Mutagenesis. PMID 18644834
- Bessho T et al. (2000) Human DNA damage checkpoint protein hRAD9 is a 3' to 5' exonuclease. J Biol Chem. PMID 10713044
- Lin J et al. (2003) [Interactive pathway of ARF-mdm2-p53]. Ai Zheng. PMID 12654198
- Savitsky K et al. (1995) A single ataxia telangiectasia gene with a product similar to PI-3 kinase. Science. PMID 7792600
- Bolderson E et al. (2010) Phosphorylation of Exo1 modulates homologous recombination repair of DNA double-strand breaks. Nucleic Acid Res. PMID 20019063
- Tsao CC et al. (2004) Interaction between human MCM7 and Rad17 proteins is required for replication checkpoint signaling. EMBO J. PMID 15538388
- Jeffers LJ et al. (2008) Distinct BRCT domains in Mcph1/Brit1 mediate ionizing radiation-induced focus formation and centrosomal localization. Oncogene. PMID 17599047
- Turowski P et al. (2003) Functional cdc25C dual-specificity phosphatase is required for S-phase entry in human cells. Mol Biol Cell. PMID 12857880
- Ziółkowska-Suchanek I et al. (2013) The MRN protein complex genes: MRE11 and RAD50 and susceptibility to head and neck cancers. Mol Cancer. PMID 24079363
- Kitagawa M et al. (1995) Phosphorylation of E2F-1 by cyclin A-cdk2. Oncogene. PMID 7838523
- Lee JH et al. (2004) Direct activation of the ATM protein kinase by the Mre11/Rad50/Nbs1 complex. Science. PMID 15064416
- Ziv Y et al. (2006) Chromatin relaxation in response to DNA double-strand breaks is modulated by a novel ATM- and KAP-1 dependent pathway. Nat Cell Biol. PMID 16862143
- Koida N et al. (2008) Inhibitory role of Plk1 in the regulation of p73-dependent apoptosis through physical interaction and phosphorylation. J Biol Chem. PMID 18174154
- Swanton E et al. (1999) Human rabaptin-5 is selectively cleaved by caspase-3 during apoptosis. J Biol Chem. PMID 10608812
- Strausfeld U et al. (1994) Activation of p34cdc2 protein kinase by microinjection of human cdc25C into mammalian cells. Requirement for prior phosphorylation of cdc25C by p34cdc2 on sites phosphorylated at mitosis. J Biol Chem. PMID 8119945
- Ahel I et al. (2008) Poly(ADP-ribose)-binding zinc finger motifs in DNA repair/checkpoint proteins. Nature. PMID 18172500
- Knauf U et al. (1996) Repression of human heat shock factor 1 activity at control temperature by phosphorylation. Genes Dev. PMID 8946918
- Sun Y et al. (2006) Nuclear exclusion of separase prevents cohesin cleavage in interphase cells. Cell Cycle. PMID 17102637
- Zou H et al. (1999) An APAF-1.cytochrome c multimeric complex is a functional apoptosome that activates procaspase-9. J Biol. Chem.. PMID 10206961
- Cory S et al. (2003) The Bcl-2 family: roles in cell survival and oncogenesis. Oncogene. PMID 14634621
- Khanna KK et al. (1993) Ionizing radiation and UV induction of p53 protein by different pathways in ataxia-telangiectasia cells. Oncogene. PMID 8247533
- Wang C et al. (2007) Regulation of E2F1 function by the nuclear corepressor KAP1. J Biol Chem. PMID 17704056
- Langland G et al. (2002) The BLM helicase is necessary for normal DNA double-strand break repair. Cancer Res. PMID 12019152
- Yuan ZM et al. (1997) Regulation of DNA damage-induced apoptosis by the c-Abl tyrosine kinase. Proc Natl Acad Sci USA. PMID 9037071
- Pützer BM (2007) E2F1 death pathways as targets for cancer therapy. J Cell Mol Med. PMID 17488475
- Baynton K et al. (2003) WRN interacts physically and functionally with the recombination mediator protein RAD52. J Biol Chem. PMID 12750383
- Wang J et al. (2005) Artemis deficiency confers a DNA double-strand break repair defect and Artemis phosphorylation status is altered by DNA damage and cell cycle progression. DNA Repair (Amst). PMID 15811628
- Bahassi EM et al. (2008) The checkpoint kinases Chk1 and Chk2 regulate the functional associations between hBRCA2 and Rad51 in response to DNA damage. Oncogene. PMID 18317453
- Rosen EM (2013) BRCA1 in the DNA damage response and at telomeres. Front Genet. PMID 23802008
- Yan Q et al. (2013) BAL1 and its partner E3 ligase, BBAP, link Poly(ADP-ribose) activation, ubiquitylation, and double-strand DNA repair independent of ATM, MDC1, and RNF8. Mol Cell Biol. PMID 23230272
- Li M et al. (2013) Function of BRCA1 in the DNA damage response is mediated by ADP-ribosylation. Cancer Cell. PMID 23680151
- Wang H et al. (2009) Human RIF1 encodes an anti-apoptotic factor required for DNA repair. Carcinogenesis. PMID 19483192
- Lukas C et al. . PMID 15201865
- Matsuoka S et al. (1998) Linkage of ATM to cell cycle regulation by the Chk2 protein kinase. Science. PMID 9836640
- Kharbanda S et al. . PMID 9109492
- Jackson AP et al. (2002) Identification of microcephalin, a protein implicated in determining the size of the human brain. Am J Hum Genet. PMID 12046007
- Riballo E et al. (2004) A pathway of double-strand break rejoining dependent upon ATM, Artemis, and proteins locating to gamma-H2AX foci. Mol Cell. PMID 15574327
- DiTullio RA Jr et al. (2002) 53BP1 functions in an ATM-dependent checkpoint pathway that is constitutively activated in human cancer. Nat Cell Biol. PMID 12447382
- Doil C et al. (2009) RNF168 binds and amplifies ubiquitin conjugates on damaged chromosomes to allow accumulation of repair proteins. Cell. PMID 19203579
- Khanna KK et al. (1998) ATM associates with and phosphorylates p53: mapping the region of interaction. Nat Genet. PMID 9843217
- Zhao H et al. (2001) ATR-mediated checkpoint pathways regulate phosphorylation and activation of human Chk1. Mol Cell Biol. PMID 11390642
- Kaufmann WK (1995) Cell cycle checkpoints and DNA repair preserve the stability of the human genome. Cancer Metastasis Rev. PMID 7606819
- Peuscher MH et al. (2011) DNA-damage response and repair activities at uncapped telomeres depend on RNF8. Nat Cell Biol. PMID 21857671
- Wu X et al. (1994) p53 and E2F-1 cooperate to mediate apoptosis. Proc Natl Acad Sci USA. PMID 8170954
- Rhéaume E et al. (1997) The large subunit of replication factor C is a substrate for caspase-3 in vitro and is cleaved by a caspase-3-like protease during Fas-mediated apoptosis. EMBO J. PMID 9351817
- Kamer I et al. (2005) Proapoptotic BID is an ATM effector in the DNA-damage response. Cell. PMID 16122426
- Creasy CL et al. (1995) Cloning and characterization of a member of the MST subfamily of Ste20-like kinases. Gene. PMID 8566796
- Singh N et al. (2012) Dual recognition of phosphoserine and phosphotyrosine in histone variant H2A.X by DNA damage response protein MCPH1. PNAS. PMID 22908299
- Restle A et al. (2005) Differences in the association of p53 phosphorylated on serine 15 and key enzymes of homologous recombination. Oncogene. PMID 15806145
- Kumagai A et al. (2000) Claspin, a novel protein required for the activation of Chk1 during a DNA replication checkpoint response in Xenopus egg extracts. Mol Cell. PMID 11090622
- Levkau B et al. (1998) Cleavage of p21Cip1/Waf1 and p27Kip1 mediates apoptosis in endothelial cells through activation of Cdk2: role of a caspase cascade. Mol Cell. PMID 9660939
- Goodhead DT (1994) Initial events in the cellular effects of ionizing radiations: clustered damage in DNA. Int J Radiat Biol. PMID 7905912
- Weber JD et al. (2000) Cooperative signals governing ARF-mdm2 interaction and nucleolar localization of the complex. Mol Cell Biol. PMID 10713175
- Inoue K et al. (2016) Aberrant splicing of the DMP1-ARF-MDM2-p53 pathway in cancer. Int J Cancer. PMID 26802432
- Wong RW et al. (2008) Cohesin subunit SMC1 associates with mitotic microtubules at the spindle pole. Proc Natl Acad Sci USA. PMID 18832153
- Müller B et al. (2007) DNA-activated protein kinase functions in a newly observed S phase checkpoint that links histone mRNA abundance with DNA replication. J Cell Biol. PMID 18158334
- Baskaran R et al. (1997) Ataxia telangiectasia mutant protein activates c-Abl tyrosine kinase in response to ionizing radiation. Nature. PMID 9168116
- Hartley KO et al. (1995) DNA-dependent protein kinase catalytic subunit: a relative of phosphatidylinositol 3-kinase and the ataxia telangiectasia gene product. Cell. PMID 7671312
- van Steensel B et al. (1998) TRF2 protects human telomeres from end-to-end fusions. Cell. PMID 9476899
- Richard DJ et al. (2008) Single-stranded DNA-binding protein hSSB1 is critical for genomic stability. Nature. PMID 18449195
- Chen D et al. (2005) ARF-BP1/Mule is a critical mediator of the ARF tumor suppressor. Cell. PMID 15989956
- Erzgräber G et al. (1992) DNA structures and radiation injury. Adv Space Res. PMID 11537053
- Montes de Oca R et al. (2005) Regulated interaction of the Fanconi anemia protein, FANCD2, with chromatin. Blood. PMID 15454491
- Dickey JS et al. (2009) H2AX: functional roles and potential applications. Chromosoma. PMID 19707781
- Yazdi PT et al. (2002) SMC1 is a downstream effector in the ATM/NBS1 branch of the human S-phase checkpoint. Genes Dev. PMID 11877377
- Oluwagbemiga LA et al. (2012) Seventeen years after BRCA1: what is the BRCA mutation status of the breast cancer patients in Africa? - a systematic review. Springerplus. PMID 23519070
- Myers JS et al. (2006) Rapid activation of ATR by ionizing radiation requires ATM and Mre11. J Biol Chem. PMID 16431910
- Cooper WN et al. (2009) RASSF2 associates with and stabilizes the proapoptotic kinase MST2. Oncogene. PMID 19525978
- Fernandez-Capetillo O et al. (2003) Focusing on foci: H2AX and the recruitment of DNA-damage response factors. Cell Cycle. PMID 12963833
- Potokar M et al. (2003) Apoptosis triggered redistribution of caspase-9 from cytoplasm to mitochondria. FEBS Lett.. PMID 12782307
- MacFarlane M et al. (2004) Apoptosis and disease: a life or death decision. EMBO Rep. PMID 15218528
- Bouligand J et al. (2010) Familial glucocorticoid receptor haploinsufficiency by non-sense mediated mRNA decay, adrenal hyperplasia and apparent mineralocorticoid excess. PLoS One. PMID 21042587
- Mittl PR et al. (1997) Structure of recombinant human CPP32 in complex with the tetrapeptide acetyl-Asp-Val-Ala-Asp fluoromethyl ketone. J Biol Chem. PMID 9045680
- Lee JS et al. (2000) hCds1-mediated phosphorylation of BRCA1 regulates the DNA damage response. Nature. PMID 10724175
- Miki Y et al. (1994) A strong candidate for the breast and ovarian cancer susceptibility gene BRCA1. Science. PMID 7545954
- Nechushtan A et al. (1999) Conformation of the Bax C-terminus regulates subcellular location and cell death. EMBO J. PMID 10228148
- Jackson P et al. (1994) Transcriptional regulation of the PCNA promoter by p53. Biochem Biophys Res Commun. PMID 7915517
- Banin S et al. (1998) nhanced phosphorylation of p53 by ATM in response to DNA damage. Science. PMID 9733514
- Savitsky K et al. (1995) The complete sequence of the coding region of the ATM gene reveals similarity to cell cycle regulators in different species. Hum Mol Genet. PMID 8589678
- Kaneko H et al. (1997) BLM (the causative gene of Bloom syndrome) protein translocation into the nucleus by a nuclear localization signal. Biochem Biophys Res Commun. PMID 9388480
- Liu VF et al. (1995) Cell cycle checkpoints and repair of ionizing radiation damage. Stem Cells. PMID 7488937
- Kerr JF et al. (1972) Apoptosis: a basic biological phenomenon with wide-ranging implications in tissue kinetics. Br J Cancer. PMID 4561027
- Allalunis-Turner J et al. (1997) Intact G2-phase checkpoint in cells of a human cell line lacking DNA-dependent protein kinase activity. Radiat Res. PMID 9052673
- Porazinski S et al. (2015) YAP is essential for tissue tension to ensure vertebrate 3D body shape. Nature. PMID 25778702
- Lee JH et al. (2013) Ataxia telangiectasia-mutated (ATM) kinase activity is regulated by ATP-driven conformational changes in the Mre11/Rad50/Nbs1 (MRN) complex. J Biol Chem. PMID 23525106
- Gerlitz G (2010) HMGNs, DNA repair and cancer. Biochim Biophys Acta. PMID 20004154
- Genschel J et al. (2002) Human exonuclease I is required for 5' and 3' mismatch repair. J Biol Chem. PMID 11809771
- Haince JF et al. (2008) PARP1-dependent kinetics of recruitment of MRE11 and NBS1 proteins to multiple DNA damage sites. J Biol Chem. PMID 18025084
- Liu J et al. (2009) Transcriptional dysregulation in NIPBL and cohesin mutant human cells. PLoS Biol. PMID 19468298
- Finn K et al. (2012) Eukaryotic DNA damage checkpoint activation in response to double-strand breaks. Cell Mol Life Sci. PMID 22083606
- Ho GP et al. (2006) Phosphorylation of FANCD2 on two novel sites is required for mitomycin C resistance. Mol Cell Biol. PMID 16943440
- Stevens C et al. (2003) Chk2 activates E2F-1 in response to DNA damage. Nat Cell Biol. PMID 12717439
- Shi Y (2002) Mechanisms of caspase activation and inhibition during apoptosis. Mol Cell. PMID 11931755
- Silverman J et al. (2004) Human Rif1, ortholog of a yeast telomeric protein, is regulated by ATM and 53BP1 and functions in the S-phase checkpoint. Genes Dev. PMID 15342490
- Karayan L et al. (2001) Human ARF protein interacts with topoisomerase I and stimulates its activity. Oncogene. PMID 11314011
- Bidou L et al. (2012) Sense from nonsense: therapies for premature stop codon diseases. Trends Mol Med. PMID 23083810
- Liang H et al. (2004) Genomic organisation of the human MDM2 oncogene and relationship to its alternatively spliced mRNAs. Gene. PMID 15315825
- Firsanov DV et al. (2011) H2AX phosphorylation at the sites of DNA double-strand breaks in cultivated mammalian cells and tissues. Clin Epigenetics. PMID 22704343
- Zakut-Houri R et al. (1985) Human p53 cellular tumor antigen: cDNA sequence and expression in COS cells. EMBO J. PMID 4006916
- Yang XH et al. (2006) Checkpoint and coordinated cellular responses to DNA damage. Results Probl Cell Differ. PMID 16903208
- Wright RH et al. (2016) ADP-ribose-derived nuclear ATP synthesis by NUDIX5 is required for chromatin remodeling. Science. PMID 27257257
- Ward IM et al. (2003) Accumulation of checkpoint protein 53BP1 at DNA breaks involves its binding to phosphorylated histone H2AX. J Biol Chem. PMID 12697768
- Ding C et al. (2011) Quantitative analysis of cohesin complex stoichiometry and SMC3 modification-dependent protein interactions. J Proteome Res. PMID 21699228
- Chen BP et al. (2007) Ataxia telangiectasia mutated (ATM) is essential for DNA-PKcs phosphorylations at the Thr-2609 cluster upon DNA double strand break. J Biol Chem. PMID 17189255
- Sørensen CS et al. (2003) Chk1 regulates the S phase checkpoint by coupling the physiological turnover and ionizing radiation-induced accelerated proteolysis of Cdc25A. Cancer Cell. PMID 12676583
- Potts PR et al. (2006) Human SMC5/6 complex promotes sister chromatid homologous recombination by recruiting the SMC1/3 cohesin complex to double-strand breaks. EMBO J. PMID 16810316
- Cardone MH et al. (1998) Regulation of cell death protease caspase-9 by phosphorylation. Science. PMID 9812896
- Iwabuchi K et al. (2003) Potential role for 53BP1 in DNA end-joining repair through direct interaction with DNA. J Biol Chem. PMID 12824158
- Terret ME et al. (2009) Cohesin acetylation speeds the replication fork. Nature. PMID 19907496
- Song MS et al. (2004) The tumour suppressor RASSF1A regulates mitosis by inhibiting the APC-Cdc20 complex. Nat Cell Biol. PMID 14743218
- Huang Y et al. (2008) Tumor suppressor ARF promotes non-classic proteasome-independent polyubiquitination of COMMD1. J Biol Chem. PMID 18305112
- Garg R et al. (2004) Chromatin association of rad17 is required for an ataxia telangiectasia and rad-related kinase-mediated S-phase checkpoint in response to low-dose ultraviolet radiation. Mol Cancer Res. PMID 15235112